isoquercitrin
Homo sapiens, Comparative Toxicogenomics Database, MeSH C016527

Isoquercitrin results in increased expression of mRNA:
- CXCL8, JAK1, JAK2, PIK3R1, RELB, STAT3, STAT6 (PMID 30597948)

Isoquercitrin affects the expression of mRNA:
- CASP3, CTNNB1, MCL1, PIK3CA, TYK2 (PMID 30597948)

Isoquercitrin results in decreased expression of mRNA:
- BCL2, CASP8 (PMID 30597948)

Isoquercitrin results in decreased activity of protein:
- CYP1A1, CYP1B1 (PMID 16271822)

Isoquercitrin results in increased secretion of protein:
- APOA1 (PMID 24963805)

Isoquercitrin results in increased expression of protein:
- TIMP1 (PMID 18715546)

Interactions in context:
- [isoquercitrin co-treated with Hydrogen Peroxide] results in increased expression of ACAT2 mRNA (PMID 18032389)
- [isoquercitrin co-treated with Hydrogen Peroxide] results in increased expression of CYP51A1 mRNA (PMID 18032389)
- [isoquercitrin co-treated with Hydrogen Peroxide] results in increased expression of DHCR7 mRNA (PMID 18032389)
- isoquercitrin inhibits the reaction [EGF protein results in increased phosphorylation of EGFR protein] (PMID 26109002)
- isoquercitrin inhibits the reaction [EGF protein results in increased phosphorylation of MAPK1 protein] (PMID 26109002)
- isoquercitrin inhibits the reaction [EGF protein results in increased phosphorylation of MAPK3 protein] (PMID 26109002)
- isoquercitrin inhibits the reaction [EGF protein results in increased phosphorylation of PTK2 protein] (PMID 26109002)
- [isoquercitrin co-treated with Hydrogen Peroxide] results in increased expression of FDFT1 mRNA (PMID 18032389)
- [isoquercitrin co-treated with Hydrogen Peroxide] results in increased expression of FDPS mRNA (PMID 18032389)
- [isoquercitrin co-treated with Hydrogen Peroxide] results in increased expression of HMGCR mRNA (PMID 18032389)
- [isoquercitrin co-treated with Hydrogen Peroxide] results in increased expression of HMGCS1 mRNA (PMID 18032389)
- [isoquercitrin co-treated with Hydrogen Peroxide] results in increased expression of INSIG1 mRNA (PMID 18032389)
- [isoquercitrin co-treated with Hydrogen Peroxide] results in increased expression of LDLR mRNA (PMID 18032389)
- isoquercitrin results in decreased expression of and results in decreased activity of MMP2 protein (PMID 18715546)
- isoquercitrin results in decreased expression of and results in decreased activity of MMP9 protein (PMID 18715546)
- [isoquercitrin co-treated with Hydrogen Peroxide] results in increased expression of SC5D mRNA (PMID 18032389)
- isoquercitrin inhibits the reaction [SLC5A1 protein results in increased uptake of methylglucoside] (PMID 17495124)
- [isoquercitrin co-treated with Hydrogen Peroxide] results in increased expression of SQLE mRNA (PMID 18032389)
- [isoquercitrin co-treated with Hydrogen Peroxide] results in increased cleavage of and results in increased activity of SREBF2 protein (PMID 18032389)
- [isoquercitrin co-treated with Hydrogen Peroxide] results in increased expression of SREBF2 mRNA (PMID 18032389)
- SREBF2 protein affects the susceptibility to [isoquercitrin co-treated with Hydrogen Peroxide] (PMID 18032389)

Effects on cell and tissue processes:
- isoquercitrin inhibits the reaction [EGF protein results in increased activation of protein kinase B activity], in Pancreas, Cell Line, Tumor (PMID 26109002)
- isoquercitrin inhibits the reaction [[Iron co-treated with Ascorbic Acid] results in increased lipid catabolic process], in Liver (PMID 8968052)
- isoquercitrin inhibits the reaction [[Iron co-treated with NADP analog] results in increased lipid catabolic process], in Liver (PMID 8968052)
- Gemcitabine promotes the reaction [isoquercitrin inhibits the reaction [EGF protein results in increased positive regulation of cell migration]], in Pancreas, Cell Line, Tumor (PMID 26109002)
- Gemcitabine promotes the reaction [isoquercitrin inhibits the reaction [FGF2 protein results in increased positive regulation of cell migration]], in Pancreas, Cell Line, Tumor (PMID 26820381)
- isoquercitrin inhibits the reaction [EGF protein results in increased positive regulation of cell migration], in Pancreas, Cell Line, Tumor (PMID 26109002)
- isoquercitrin inhibits the reaction [FGF2 protein results in increased positive regulation of cell migration], in Pancreas, Cell Line, Tumor (PMID 26820381)
- isoquercitrin inhibits the reaction [TGFB1 protein results in increased positive regulation of cell migration], in Pancreas, Cell Line, Tumor (PMID 26820381)
- isoquercitrin inhibits the reaction [VEGFA protein results in increased positive regulation of cell migration], in Pancreas, Cell Line, Tumor (PMID 26820381)
- isoquercitrin promotes the reaction [Gemcitabine inhibits the reaction [FGF2 protein results in increased positive regulation of cell migration]], in Pancreas, Cell Line, Tumor (PMID 26820381)
- isoquercitrin inhibits the reaction [EGF protein results in increased positive regulation of peptidyl-tyrosine phosphorylation], in Pancreas, Cell Line, Tumor (PMID 26109002)
- isoquercitrin inhibits the reaction [EGF protein results in increased regulation of MAPK cascade], in Pancreas, Cell Line, Tumor (PMID 26109002)
- isoquercitrin inhibits the reaction [[osteum affects triglyceride metabolic process] which results in increased abundance of Triglycerides], in Hep G2 Cells (PMID 33596472)
